Curated chemical-gene interactions, Comparative Toxicogenomics Database (part 3 of 4)
Organism: Homo sapiens

- parthenolide inhibits the reaction [the compound results in increased phosphorylation of NFKBIA protein] (PMID 18463201)
- the compound inhibits the reaction [TNF protein results in increased degradation of NFKBIA protein] (PMID 17277159)
- the compound inhibits the reaction [TNF protein results in increased phosphorylation of NFKBIA protein] (PMID 17277159)
- the compound inhibits the reaction [TNF results in increased degradation of NFKBIA protein] (PMID 17075836)
- the compound promotes the reaction [Doxorubicin results in increased phosphorylation of NFKBIA protein] (PMID 18463201)
- the compound promotes the reaction [Doxorubicin results in increased expression of NOS2 protein] (PMID 18463201)
- 2-(4-morpholinyl)-8-phenyl-4H-1-benzopyran-4-one inhibits the reaction [Nifedipine promotes the reaction [[Hydrogen Peroxide co-treated with the compound] results in increased phosphorylation of and results in increased expression of NOS3 protein]] (PMID 20562903)
- 2-(4-morpholinyl)-8-phenyl-4H-1-benzopyran-4-one inhibits the reaction [the compound promotes the reaction [[Hydrogen Peroxide co-treated with Nifedipine] results in increased phosphorylation of and results in increased expression of NOS3 protein]] (PMID 20562903)
- [Hydrogen Peroxide co-treated with the compound] results in increased phosphorylation of and results in increased expression of NOS3 protein (PMID 20562903)
- Mevalonic Acid inhibits the reaction [the compound results in increased expression of NOS3 mRNA] (PMID 20493886)
- Nifedipine promotes the reaction [[Hydrogen Peroxide co-treated with the compound] results in increased phosphorylation of and results in increased expression of NOS3 protein] (PMID 20562903)
- Nifedipine promotes the reaction [the compound inhibits the reaction [[Hydrogen Peroxide results in decreased expression of NOS3 protein] which results in decreased secretion of Nitric Oxide]] (PMID 20562903)
- the compound inhibits the reaction [Hydrogen Peroxide results in decreased expression of NOS3 mRNA] (PMID 20562903)
- the compound inhibits the reaction [Hydrogen Peroxide results in decreased expression of NOS3 protein] (PMID 20562903)
- the compound inhibits the reaction [[Hydrogen Peroxide results in decreased expression of NOS3 protein] which results in decreased secretion of Nitric Oxide] (PMID 20562903)
- the compound promotes the reaction [[Hydrogen Peroxide co-treated with Nifedipine] results in increased phosphorylation of and results in increased expression of NOS3 protein] (PMID 20562903)
- the compound promotes the reaction [Nifedipine inhibits the reaction [Hydrogen Peroxide results in decreased expression of NOS3 mRNA]] (PMID 20562903)
- the compound promotes the reaction [Nifedipine inhibits the reaction [Hydrogen Peroxide results in decreased expression of NOS3 protein]] (PMID 20562903)
- the compound promotes the reaction [Nifedipine inhibits the reaction [[Hydrogen Peroxide results in decreased expression of NOS3 protein] which results in decreased secretion of Nitric Oxide]] (PMID 20562903)
- Wortmannin inhibits the reaction [Nifedipine promotes the reaction [[Hydrogen Peroxide co-treated with the compound] results in increased phosphorylation of and results in increased expression of NOS3 protein]] (PMID 20562903)
- Wortmannin inhibits the reaction [the compound promotes the reaction [[Hydrogen Peroxide co-treated with Nifedipine] results in increased phosphorylation of and results in increased expression of NOS3 protein]] (PMID 20562903)
- SGK2 mutant form inhibits the reaction [[the compound co-treated with NR1I2 protein] results in increased secretion of Glucose] (PMID 24204015)
- [the compound co-treated with NR1I2 protein] results in increased expression of SGK2 mRNA (PMID 24204015)
- [the compound co-treated with NR1I2 protein] results in increased secretion of Glucose (PMID 24204015)
- the compound promotes the reaction [NR1I2 protein binds to SGK2 promoter] (PMID 24204015)
- geranylgeranyl pyrophosphate inhibits the reaction [the compound results in decreased expression of NR4A3 mRNA] (PMID 16005304)
- Mevalonic Acid inhibits the reaction [the compound results in decreased expression of NR4A3 mRNA] (PMID 16005304)
- NRP1 SNP results in decreased susceptibility to the compound (PMID 21483694)
- [Hexachlorocyclohexane co-treated with Aldrin co-treated with Dieldrin co-treated with Endrin co-treated with Dichlorodiphenyl Dichloroethylene co-treated with Dichlorodiphenyldichloroethane co-treated with DDT co-treated with the compound] results in increased expression of NTRK1 mRNA (PMID 28263720)
- [Hexachlorocyclohexane co-treated with Aldrin co-treated with Dieldrin co-treated with Endrin co-treated with Dichlorodiphenyl Dichloroethylene co-treated with Dichlorodiphenyldichloroethane co-treated with DDT co-treated with the compound] results in increased expression of NTRK2 mRNA (PMID 28263720)
- geranylgeranyl pyrophosphate inhibits the reaction [the compound promotes the reaction [TNFSF10 protein results in increased cleavage of PARP1 protein]] (PMID 21910007)
- geranylgeranyl pyrophosphate inhibits the reaction [TNFSF10 protein promotes the reaction [the compound results in increased cleavage of PARP1 protein]] (PMID 21910007)
- Mevalonic Acid inhibits the reaction [the compound promotes the reaction [TNFSF10 protein results in increased cleavage of PARP1 protein]] (PMID 21910007)
- Mevalonic Acid inhibits the reaction [the compound results in increased cleavage of PARP1 protein] (PMID 20045437)
- Mevalonic Acid inhibits the reaction [TNFSF10 protein promotes the reaction [the compound results in increased cleavage of PARP1 protein]] (PMID 21910007)
- pifithrin inhibits the reaction [the compound results in increased cleavage of PARP1 protein] (PMID 20045437)
- [the compound co-treated with TNFSF10 protein] results in increased cleavage of PARP1 protein (PMID 21910007)
- the compound inhibits the reaction [Coal Ash results in increased expression of PARP1 protein modified form] (PMID 26773838)
- the compound promotes the reaction [TNFSF10 protein results in increased cleavage of PARP1 protein] (PMID 21910007)
- TNFSF10 protein promotes the reaction [the compound results in increased cleavage of PARP1 protein] (PMID 21910007)
- [the compound co-treated with Ezetimibe] results in increased expression of PCSK9 mRNA (PMID 17980884)
- Mevalonic Acid inhibits the reaction [the compound results in decreased activity of PDGFB protein] (PMID 8231022)
- [Hexachlorocyclohexane co-treated with Aldrin co-treated with Dieldrin co-treated with Endrin co-treated with Dichlorodiphenyl Dichloroethylene co-treated with Dichlorodiphenyldichloroethane co-treated with DDT co-treated with the compound] results in increased expression of PDGFRB mRNA (PMID 28263720)
- the compound inhibits the reaction [Lipopolysaccharides results in increased expression of and results in increased activity of PLA2G7 protein] (PMID 21176638)
- the compound inhibits the reaction [Lipopolysaccharides results in increased expression of PLA2G7 mRNA] (PMID 21176638)
- geranylgeraniol inhibits the reaction [the compound results in increased expression of PLAT] (PMID 12753293)
- geranylgeraniol inhibits the reaction [the compound results in increased expression of PLAT mRNA] (PMID 12371961)
- Mevalonic Acid inhibits the reaction [the compound results in increased expression of PLAT] (PMID 12753293)
- Mevalonic Acid inhibits the reaction [the compound results in increased expression of PLAT mRNA] (PMID 12371961)
- the compound inhibits the reaction [TNF results in decreased expression of PLAT] (PMID 12753293)
- [Hexachlorocyclohexane co-treated with Aldrin co-treated with Dieldrin co-treated with Endrin co-treated with Dichlorodiphenyl Dichloroethylene co-treated with Dichlorodiphenyldichloroethane co-treated with DDT co-treated with the compound] results in decreased expression of PLXND1 mRNA (PMID 28263720)
- pifithrin inhibits the reaction [the compound results in increased expression of PMAIP1 mRNA] (PMID 20045437)
- farnesyl pyrophosphate inhibits the reaction [the compound results in increased expression of PON1 mRNA] (PMID 14500290)
- geranylgeranyl pyrophosphate inhibits the reaction [the compound results in increased expression of PON1 mRNA] (PMID 14500290)
- Mevalonic Acid inhibits the reaction [the compound promotes the reaction [SREBF2 protein binds to PON1 promoter]] (PMID 14500290)
- Mevalonic Acid inhibits the reaction [the compound results in increased expression of PON1 mRNA] (PMID 14500290)
- PON1 gene polymorphism affects the reaction [the compound results in increased abundance of Cholesterol, HDL] (PMID 16238680)
- PON1 gene SNP affects the reaction [the compound results in increased abundance of Cholesterol, HDL] (PMID 16238680)
- PON1 protein affects the reaction [the compound results in increased abundance of Cholesterol, HDL] (PMID 16238680)
- the compound promotes the reaction [SREBF2 protein binds to PON1 promoter] (PMID 14500290)
- the compound results in increased expression of and results in increased activity of PON1 protein (PMID 14500290)
- Squalene inhibits the reaction [the compound results in increased expression of PON1 mRNA] (PMID 14500290)
- PPARA mutant form inhibits the reaction [the compound results in increased expression of SCARB1] (PMID 18981156)
- the compound promotes the reaction [TNF results in increased expression of PPARA] (PMID 15234187)
- the compound inhibits the reaction [osteum results in decreased expression of PRKAA1 mRNA] (PMID 33596472)
- the compound inhibits the reaction [Lipopolysaccharides results in increased expression of PTGES protein] (PMID 17038636)
- JTE 013 inhibits the reaction [the compound promotes the reaction [sphingosine 1-phosphate results in increased expression of PTGS2 mRNA]] (PMID 18612546)
- Mevalonic Acid inhibits the reaction [the compound promotes the reaction [sphingosine 1-phosphate results in increased expression of PTGS2 mRNA]] (PMID 18612546)
- the compound inhibits the reaction [Lipopolysaccharides results in increased expression of PTGS2 protein] (PMID 17038636)
- the compound inhibits the reaction [TNF protein results in increased expression of PTGS2 mRNA] (PMID 17277159)
- the compound inhibits the reaction [TNF protein results in increased expression of PTGS2 protein] (PMID 17277159)
- the compound inhibits the reaction [TNF results in increased expression of PTGS2 mRNA] (PMID 17901590)
- the compound inhibits the reaction [TNF results in increased expression of PTGS2 protein] (PMID 17901590)
- the compound promotes the reaction [sphingosine 1-phosphate results in increased expression of PTGS2 mRNA] (PMID 18612546)
- Suramin inhibits the reaction [the compound promotes the reaction [sphingosine 1-phosphate results in increased expression of PTGS2 mRNA]] (PMID 18612546)
- Cholesterol inhibits the reaction [the compound affects the localization of and results in decreased activity of RAC1 protein] (PMID 21334995)
- farnesyl pyrophosphate inhibits the reaction [the compound inhibits the reaction [Lipopolysaccharides results in increased activity of RAC1 protein]] (PMID 18625914)
- farnesyl pyrophosphate inhibits the reaction [the compound inhibits the reaction [Lipopolysaccharides results in increased localization of RAC1 protein]] (PMID 18625914)
- geranylgeranyl pyrophosphate inhibits the reaction [the compound inhibits the reaction [Lipopolysaccharides results in increased activity of RAC1 protein]] (PMID 18625914)
- geranylgeranyl pyrophosphate inhibits the reaction [the compound inhibits the reaction [Lipopolysaccharides results in increased localization of RAC1 protein]] (PMID 18625914)
- the compound affects the localization of and results in decreased activity of RAC1 protein (PMID 21334995)
- the compound inhibits the reaction [Lipopolysaccharides results in increased activity of RAC1 protein] (PMID 18625914)
- the compound inhibits the reaction [Lipopolysaccharides results in increased localization of RAC1 protein] (PMID 18625914)
- the compound inhibits the reaction [Lipopolysaccharides results in increased prenylation of RAC1 protein] (PMID 18625914)
- Mevalonic Acid inhibits the reaction [the compound results in decreased geranoylation of RAP1A protein] (PMID 25578243)
- the compound results in decreased geranoylation of and results in decreased prenylation of RAP1A protein (PMID 22120639)
- artemisinin inhibits the reaction [the compound results in increased localization of and results in increased activity of RELA protein] (PMID 18463201)
- artemisinin inhibits the reaction [the compound results in increased localization of RELA protein] (PMID 18463201)
- parthenolide inhibits the reaction [the compound results in increased localization of and results in increased activity of RELA protein] (PMID 18463201)
- parthenolide inhibits the reaction [the compound results in increased localization of RELA protein] (PMID 18463201)
- RHOA protein affects the reaction [the compound results in increased localization of and results in increased activity of RELA protein] (PMID 18463201)
- the compound inhibits the reaction [TNF protein results in increased phosphorylation of and affects the localization of RELA protein] (PMID 17277159)
- the compound inhibits the reaction [TNF results in increased localization of RELA protein] (PMID 17075836)
- the compound promotes the reaction [Doxorubicin results in increased localization of and results in increased activity of RELA protein] (PMID 18463201)
- the compound promotes the reaction [Doxorubicin results in increased localization of RELA protein] (PMID 18463201)
- the compound results in increased localization of and results in increased activity of RELA protein (PMID 18463201)
- [Hexachlorocyclohexane co-treated with Aldrin co-treated with Dieldrin co-treated with Endrin co-treated with Dichlorodiphenyl Dichloroethylene co-treated with Dichlorodiphenyldichloroethane co-treated with DDT co-treated with the compound] results in decreased expression of RET mRNA (PMID 28263720)
- farnesyl pyrophosphate inhibits the reaction [the compound inhibits the reaction [Lipopolysaccharides results in decreased activity of RHOA protein]] (PMID 18625914)
- geranylgeraniol inhibits the reaction [the compound results in decreased geranoylation of and affects the localization of RHOA protein] (PMID 12477733)
- geranylgeranyl pyrophosphate inhibits the reaction [the compound affects the localization of and results in decreased activity of RHOA protein] (PMID 18031796)
- geranylgeranyl pyrophosphate inhibits the reaction [the compound inhibits the reaction [Lipopolysaccharides results in decreased activity of RHOA protein]] (PMID 18625914)
- geranylgeranyl pyrophosphate inhibits the reaction [the compound inhibits the reaction [TNF results in increased activity of RHOA protein]] (PMID 17075836)
- geranylgeranyl pyrophosphate inhibits the reaction [the compound results in decreased activity of RHOA protein] (PMID 16470222)
- geranylgeranyl pyrophosphate inhibits the reaction [the compound results in increased localization of RHOA protein] (PMID 16005304, 16470222)
- Mevalonic Acid inhibits the reaction [the compound inhibits the reaction [TNF results in increased activity of RHOA protein]] (PMID 17075836)
- Mevalonic Acid inhibits the reaction [the compound results in decreased activity of RHOA protein] (PMID 16470222)
- Mevalonic Acid inhibits the reaction [the compound results in decreased geranoylation of and affects the localization of RHOA protein] (PMID 12477733)
- Mevalonic Acid inhibits the reaction [the compound results in increased localization of RHOA protein] (PMID 16005304, 16470222)
- RHOA inhibits the reaction [the compound results in increased expression of SCARB1] (PMID 18981156)
- the compound affects the localization of and results in decreased activity of RHOA protein (PMID 18031796)
- the compound inhibits the reaction [geranylgeranyl pyrophosphate affects the localization of RHOA protein] (PMID 18625202)
- the compound inhibits the reaction [Lipopolysaccharides results in decreased activity of RHOA protein] (PMID 18625914)
- the compound inhibits the reaction [TNF results in increased activity of RHOA protein] (PMID 17075836)
- the compound results in decreased localization of and results in decreased activity of RHOA protein (PMID 17560598)
- the compound results in increased localization of and results in decreased prenylation of RHOA protein (PMID 16470222)
- necrostatin-1 inhibits the reaction [[the compound co-treated with Metformin] promotes the reaction [RIPK3 protein binds to RIPK1 protein]] (PMID 25412314)
- RIPK3 protein affects the reaction [necrostatin-1 inhibits the reaction [[the compound co-treated with Metformin] promotes the reaction [RIPK3 protein binds to RIPK1 protein]]] (PMID 25412314)
- [the compound co-treated with Metformin] promotes the reaction [RIPK3 protein binds to RIPK1 protein] (PMID 25412314)
- [the compound co-treated with Metformin] results in increased expression of RIPK1 protein (PMID 25412314)
- Mevalonic Acid inhibits the reaction [the compound results in decreased expression of RORC mRNA] (PMID 18453621)
- SCAP polymorphism affects the susceptibility to the compound (PMID 16158080)
- geranylgeraniol inhibits the reaction [the compound promotes the reaction [TNF protein results in increased expression of SELE protein]] (PMID 16740276)
- the compound promotes the reaction [TNF protein results in increased expression of SELE protein] (PMID 10946302, 16740276)
- Vitamin E inhibits the reaction [the compound results in decreased expression of SELE protein modified form] (PMID 14602771)
- [the compound co-treated with Dexamethasone] results in increased secretion of SERPINE1 protein (PMID 21524281)
- the compound inhibits the reaction [SLCO1B1 protein results in increased transport of estradiol-17 beta-glucuronide] (PMID 15616150)
- SLCO1B1 affects the susceptibility to the compound (PMID 31173123)
- SLCO1B1 gene SNP results in increased susceptibility to the compound (PMID 18650507, 19833260)
- SLCO1B1 mutant form affects the susceptibility to the compound (PMID 21243006)
- SLCO1B1 polymorphism affects the susceptibility to the compound analog (PMID 17108811)
- [SLCO1B1 SNP results in increased abundance of Lithocholic Acid] which results in increased susceptibility to the compound (PMID 22022402)
- [SLCO1B1 SNP results in increased abundance of Taurolithocholic Acid] which results in increased susceptibility to the compound (PMID 22022402)
- Chloroquine inhibits the reaction [[the compound co-treated with Metformin] results in decreased expression of SQSTM1 protein] (PMID 25412314)
- [the compound co-treated with Metformin] results in decreased expression of SQSTM1 protein (PMID 25412314)
- the compound inhibits the reaction [osteum results in increased expression of SREBF1 mRNA] (PMID 33596472)
- Mevalonic Acid inhibits the reaction [the compound results in decreased phosphorylation of STAT1 protein] (PMID 18453621)
- Mevalonic Acid inhibits the reaction [the compound results in decreased phosphorylation of STAT3 protein] (PMID 18453621)
- the compound inhibits the reaction [TNF results in increased expression of TF] (PMID 12753293)
- Mevalonic Acid inhibits the reaction [the compound results in increased expression of THBD mRNA] (PMID 20493886)
- the compound inhibits the reaction [Lipopolysaccharides results in increased expression of TLR2 protein] (PMID 16443229)
- the compound inhibits the reaction [Lipopolysaccharides results in increased expression of TLR4 protein] (PMID 16443229)
- Mevalonic Acid inhibits the reaction [the compound inhibits the reaction [TNF results in increased expression of VCAM1 mRNA]] (PMID 20863785)
- the compound inhibits the reaction [Lipopolysaccharides results in increased expression of TNF protein] (PMID 16443229)
- the compound inhibits the reaction [TNF protein results in increased expression of VEGFA protein] (PMID 17277159)
- the compound inhibits the reaction [TNF results in increased expression of VCAM1 mRNA] (PMID 15234187, 20863785)
- the compound promotes the reaction [Lipopolysaccharides results in increased secretion of TNF protein] (PMID 16387846)
- TNFSF10 protein results in increased susceptibility to the compound (PMID 21910007)
- pifithrin inhibits the reaction [the compound results in increased expression of TP53 protein] (PMID 20045437)
- the compound results in increased expression of and results in increased phosphorylation of TP53 protein (PMID 21199873)
- the compound promotes the reaction [[Ethinyl Estradiol co-treated with Desogestrel] results in decreased expression of VCAM1 protein] (PMID 17105841)
- the compound promotes the reaction [ethinyl estradiol-desogestrel combination results in decreased expression of VCAM1 protein] (PMID 17105841)
- Vitamin E inhibits the reaction [the compound results in decreased expression of VCAM1 protein modified form] (PMID 14602771)
- geranylgeranyl pyrophosphate inhibits the reaction [the compound results in increased expression of VEGFA mRNA] (PMID 18356691)
- Mevalonic Acid inhibits the reaction [the compound results in increased expression of VEGFA mRNA] (PMID 18356691)

Effects on cell and tissue processes:
- the compound results in increased actin cytoskeleton reorganization, in Pleura, Epithelial Cells, Cell Line, Tumor (PMID 21257924)
- [Hydroxychloroquine co-treated with the compound] inhibits the reaction [[[Dexamethasone co-treated with beta-glycerophosphoric acid] results in increased osteoblast differentiation] which results in increased alkaline phosphatase activity], in Mesenchymal Stem Cells, Cells, Cultured (PMID 28975700)
- the compound inhibits the reaction [[[Dexamethasone co-treated with beta-glycerophosphoric acid] results in increased osteoblast differentiation] which results in increased alkaline phosphatase activity], in Mesenchymal Stem Cells, Cells, Cultured (PMID 28975700)
- [the compound co-treated with Metformin] results in increased AMP-activated protein kinase activity, in Prostate, Cell Line, Tumor (PMID 25412314)
- Mevalonic Acid inhibits the reaction [the compound results in increased apoptotic DNA fragmentation], in Endometrium, Stromal Cells, Cells, Cultured (PMID 20427495)
- the compound results in increased apoptotic DNA fragmentation, in Endometrium, Stromal Cells, Cells, Cultured (PMID 20427495)
- the compound results in increased apoptotic DNA fragmentation, in Bone and Bones, Cell Line, Tumor (PMID 16470222)
- Acetylcysteine inhibits the reaction [the compound results in increased apoptotic process], in Lung, Muscle, Smooth, Cells, Cultured (PMID 20045437)
- Acetylcysteine inhibits the reaction [the compound results in increased apoptotic process], in Lung, Fibroblasts, Cells, Cultured (PMID 20045437)
- BBC3 protein affects the reaction [the compound results in increased apoptotic process], in Lung, Muscle, Smooth, Cells, Cultured (PMID 20045437)
- DIABLO protein promotes the reaction [the compound results in increased apoptotic process], in Lung, Muscle, Smooth, Cells, Cultured (PMID 20045437)
- farnesyl pyrophosphate inhibits the reaction [the compound results in increased apoptotic process], in Lung, Fibroblasts, Cells, Cultured (PMID 20045437)
- farnesyl pyrophosphate inhibits the reaction [the compound results in increased apoptotic process], in Lung, Muscle, Smooth, Cells, Cultured (PMID 20045437)
- geranylgeraniol inhibits the reaction [the compound promotes the reaction [TNF protein results in increased apoptotic process]], in Umbilical Veins, Endothelial Cells, Cells, Cultured (PMID 16740276)
- geranylgeranyl pyrophosphate inhibits the reaction [the compound results in increased apoptotic process], in Mammary Glands, Human, Cell Line, Tumor (PMID 18031796)
- geranylgeranyl pyrophosphate inhibits the reaction [the compound results in increased apoptotic process], in Joint Capsule, Fibroblasts (PMID 18203325)
- geranylgeranyl pyrophosphate inhibits the reaction [the compound results in increased apoptotic process], in Cell Line, Tumor (PMID 18337644)
- geranylgeranyl pyrophosphate inhibits the reaction [the compound results in increased apoptotic process], in Lymphocytes, Cell Line, Tumor (PMID 18625202)
- geranylgeranyl pyrophosphate inhibits the reaction [the compound results in increased apoptotic process], in Lung, Fibroblasts, Cells, Cultured (PMID 20045437)
- geranylgeranyl pyrophosphate inhibits the reaction [the compound results in increased apoptotic process], in Lung, Muscle, Smooth, Cells, Cultured (PMID 20045437)
- Mevalonic Acid inhibits the reaction [the compound results in increased apoptotic process], in K562 Cells (PMID 11877052)
- Mevalonic Acid inhibits the reaction [the compound results in increased apoptotic process], in Eosinophils, Cells, Cultured (PMID 15949312)
- Mevalonic Acid inhibits the reaction [the compound results in increased apoptotic process], in Joint Capsule, Fibroblasts (PMID 18203325)
- Mevalonic Acid inhibits the reaction [the compound results in increased apoptotic process], in Prostate, Cell Line, Tumor (PMID 18679777)
- Mevalonic Acid inhibits the reaction [the compound results in increased apoptotic process], in Lung, Fibroblasts, Cells, Cultured (PMID 20045437)
- Mevalonic Acid inhibits the reaction [the compound results in increased apoptotic process], in Lung, Muscle, Smooth, Cells, Cultured (PMID 20045437)
- Mevalonic Acid inhibits the reaction [the compound results in increased apoptotic process], in Endometrium, Stromal Cells, Cells, Cultured (PMID 20427495)
- Mevalonic Acid inhibits the reaction [the compound results in increased apoptotic process], in Bone and Bones, Cell Line, Tumor (PMID 16470222)
- pifithrin inhibits the reaction [the compound results in increased apoptotic process], in Lung, Muscle, Smooth, Cells, Cultured (PMID 20045437)
- pyrazolanthrone inhibits the reaction [the compound results in increased apoptotic process], in Mammary Glands, Human, Cell Line, Tumor (PMID 17125918)
- [the compound binds to [ITGAL protein binds to ITGB2 protein]] which results in increased apoptotic process, in B-Lymphocytes, Cell Line, Transformed (PMID 15041742)
- [the compound co-treated with Cladribine] results in increased apoptotic process, in Lymphocytes, Tumor Cells, Cultured (PMID 20499237)
- [the compound co-treated with fludarabine] results in increased apoptotic process, in Lymphocytes, Tumor Cells, Cultured (PMID 20499237)
- [the compound co-treated with Lipopolysaccharides] results in increased apoptotic process, in Joint Capsule, Fibroblasts, Cells, Cultured (PMID 19771181)
- the compound inhibits the reaction [Glucose results in increased apoptotic process], in Lens, Crystalline, Epithelial Cells, Cells, Cultured (PMID 19816600)
- the compound inhibits the reaction [Homocysteine results in increased apoptotic process], in Human Umbilical Vein Endothelial Cells (PMID 19343037)
- the compound inhibits the reaction [TNF protein results in increased apoptotic process], in Hemangioblasts (PMID 17716606)
- the compound promotes the reaction [Bortezomib results in increased apoptotic process], in Myeloid Cells, Cell Line, Tumor (PMID 16917207)
- the compound promotes the reaction [TNF protein results in increased apoptotic process], in Umbilical Veins, Endothelial Cells, Cells, Cultured (PMID 16740276)
- the compound promotes the reaction [TNF protein results in increased apoptotic process], in Myeloid Cells, Cell Line, Tumor (PMID 17277159)
- [the compound results in increased activity of CASP3 protein] which results in increased apoptotic process, in Joint Capsule, Fibroblasts (PMID 18203325)
- [the compound results in increased activity of CASP9 protein] which results in increased apoptotic process, in Joint Capsule, Fibroblasts (PMID 18203325)
- the compound results in increased apoptotic process, in HL-60 Cells (PMID 10733934)
- the compound results in increased apoptotic process, in K562 Cells (PMID 11877052)
- the compound results in increased apoptotic process, in B-Lymphocytes, Tumor Cells, Cultured (PMID 12962723)
- the compound results in increased apoptotic process, in B-Lymphocytes, Cell Line, Transformed (PMID 15041742)
- the compound results in increased apoptotic process, in Eosinophils, Cells, Cultured (PMID 15949312)
- the compound results in increased apoptotic process, in Myeloid Cells, Cell Line, Tumor (PMID 16917207)
- the compound results in increased apoptotic process, in Mammary Glands, Human, Cell Line, Tumor (PMID 17125918, 18031796)
- the compound results in increased apoptotic process, in Joint Capsule, Fibroblasts (PMID 18203325)
- the compound results in increased apoptotic process, in Cell Line, Tumor (PMID 18337644)
- the compound results in increased apoptotic process, in Prostate, Cell Line, Tumor (PMID 18489904, 18679777, 18841289)
- the compound results in increased apoptotic process, in HCT116 Cells (PMID 18521906)
- the compound results in increased apoptotic process, in Lymphocytes, Cell Line, Tumor (PMID 18625202)

Compound: Simvastatin (MeSH D019821)
